Organism: Homo sapiens
Assembly: Heterotrimer

Components:
1. FAD(3-) (CHEBI:57692), 1 copy
2. KDM1A (Lysine-specific histone demethylase 1A, UniProt O60341), 1 copy
3. RCOR2 (REST corepressor 2, UniProt Q8IZ40), 1 copy
4. HDAC2 (Histone deacetylase 2, UniProt Q92769), 1 copy

EC: 1.14.99.66, 3.5.1.98
Rhea reactions: RHEA:58196, RHEA:60244
Evidence: biological system reconstruction evidence based on paralogy evidence used in manual assertion (ECO:0005546)
References: PMID 32101746, PMID 16885027, PMID 16140033

Complex: CoREST transcriptional corepressor complex, RCOR2-HDAC2 variant
Complex Portal accession: CPX-9067
Also called: RCOR2-LST1-HDAC2 complex

Class I histone deacetylase complex unique in containing both histone demethylase and deacetylase enzymes, KDM1A and HDAC1/2 respectively. Acts as a transcriptional repressor, by acting as an epigenetic eraser removing methyl and acetyl groups from histone tails. This results in the loss of binding sites for regulatory reader proteins and causes chromatin compaction by restoring the positive charge on histone tails. Regulates neuronal differentiation gene expression and stem cell fate and development.

Properties: The RCOR protein serves as a scaffold for complex assembly. HDAC1/2 and KDM1A enzymes are sited at opposite ends of the RCOR molecule. However their enzymatic activities have been shown to be coupled and they mutually influence each other. The RCOR protein also acts to bind the complex to nucleosomal DNA.

Gene Ontology: FAD-dependent H3K4me/H3K4me3 demethylase activity (GO:0140682); transcription repressor complex (GO:0017053); histone H3K9 deacetylase activity (GO:0032129); negative regulation of DNA-templated transcription (GO:0045892)